A KEGG ortholog group

Pathways:
* Peroxisome (map04146)
* Peroxisome - yeast (map04149)

Diseases:
* Neonatal adrenoleukodystrophy (H00177)
* Peroxisome biogenesis disorder (H00205)
* Zellweger syndrome (H01342)

Functional classification:
* KEGG Orthology (KO) > Brite Hierarchies > Protein families: genetic information processing > Ubiquitin system
* Ubiquitin system > Ubiquitin ligases (E3) > Single Ring-finger type E3 > Peripheral membrane proteins

The ortholog described above: peroxin-12
KEGG ortholog K13345
Symbol: PEX12, PAF3

Genes in model organisms:
* Homo sapiens (human): PEX12
* Mus musculus (house mouse): Pex12
* Drosophila melanogaster (fruit fly): Pex12
* Caenorhabditis elegans (nematode): prx-12
* Saccharomyces cerevisiae (budding yeast): PEX12
* Arabidopsis thaliana (thale cress): PEX12
* Rattus norvegicus (rat): Pex12
* Danio rerio (zebrafish): pex12
* Schizosaccharomyces pombe (fission yeast): pex12
* Oryza sativa japonica (Japanese rice): 4348849

Cross-references:
* TC: 3.A.20.1

References:
* Prestele J et al. Different functions of the C3HC4 zinc RING finger peroxins PEX10, PEX2, and PEX12 in peroxisome formation and matrix protein import. Proc Natl Acad Sci U S A 107:14915-20 (2010) doi:10.1073/pnas.1009174107
* Okumoto K et al. PEX12, the pathogenic gene of group III Zellweger syndrome: cDNA cloning by functional complementation on a CHO cell mutant, patient analysis, and characterization of PEX12p. Mol Cell Biol 18:4324-36 (1998) PMID:9632816
